Phenylacetyl-CoA pathway in Escherichia coli W
Subsystem of iEC1364_W, a genome-scale metabolic model of Escherichia coli W. It holds 1 reaction and 3 genes.
The model file names no subsystems; reactions are grouped by the subsystem or pathway that their identifiers have in BiGG, VMH, KEGG or MetaCyc, so a group may be only a fragment of its pathway.

1. 1,2-Dihydroxy-1,2-dihydrophenylacetyl-CoA Hydratase/Isomerase/Ketothiolase complex (DHPACCOAHIT)
   1,2-Dihydroxy-1,2-dihydrophenylacetyl-CoA + CoA + 2 H2O -> (3S)-3-Hydroxyadipyl-CoA + Acetyl-CoA + Hydrogen + H+  (cytosol)
   Genes: paaN and paaB and paaE
   MetaNetX MNXR97429

Genes: paaN, paaB, paaE